Organism: Homo sapiens

Regulation collected from pathway and interaction resources:
CDK1 (Cyclin-dependent kinase 1) acts on [this gene product] [PhosphoSite, REACH, RLIMS-P, SIGNOR, Sparser; PMID 16024724, 24769206, 28820331]
CCNB1+CDK1 complex inhibits [this gene product] [SIGNOR; PMID 24769206]
PLK1 (Serine/threonine-protein kinase PLK1) acts on [this gene product] [PhosphoSite, REACH, RLIMS-P, Sparser; PMID 28820331]
MYC (Myc proto-oncogene protein) induces transcription of [this gene product] [DoRothEA-A, HTRI, HTRIdb, RegNetwork, TRED, DoRothEA confidence A; PMID 12695333]
NFE2L2 (Nuclear factor erythroid 2-related factor 2) induces transcription of [this gene product] [ReMap, TRRUST, DoRothEA confidence A; PMID 16551619]
SMARCA4 (SWI/SNF-related matrix-associated actin-dependent regulator of chromatin subfamily A member 4) regulates transcription of [this gene product] [PAZAR; PMID 19505939]
hsa-miR-22-3p targets the mRNA of [this gene product] [miRTarBase; PMID 28045918, 33168819, 37799388]
hsa-miR-149 targets the mRNA of [this gene product] [miRTarBase; PMID 28045918]
Small molecules without a cited paper, each acts on [this gene product]: 135410875, 2478, 30323, 3385, 457193, 5311497, 5755, 5978, 60750, 60838, 667490, 9444 [CancerDrugsDB]
Phosphorylation at Thr34 by CDK1 [PhosphoSite, REACH, RLIMS-P, SIGNOR, Sparser; PMID 24769206, 28820331]; CCNB1 [PhosphoSite, REACH, RLIMS-P, SIGNOR, Sparser; PMID 24769206, 28820331]
Phosphorylation at Thr549 by PLK1 [PhosphoSite, REACH, RLIMS-P, Sparser; PMID 28820331]
Binding partners, no direction known: NAA38 [HPRD, SPIKE; PMID 15231747, 17145710]

Intercellular roles and location: extracellular, intracellular

Target: MTHFR
Identifier: P42898
Protein name: Methylenetetrahydrofolate reductase (NADPH)